MNXR149607: acyl-CoA:sphingosine N-acyltransferase

Reaction: CoA (MNXM727276) + Dihydroceramide (MNXM738867) = Acyl-CoA (MNXM729261) + sphinganine (MNXM733692)
Not balanced or not checked.
Compounds:
- CoA (MNXM727276; chebi:57287), C21H32N7O16P3S, charge -4, SMILES CC(C)(COP(=O)([O-])OP(=O)([O-])OC[C@H]1O[C@@H](N2C=NC3=C2N=CN=C3N)[C@H](O)[C@@H]1OP(=O)([O-])[O-])[C@@H](O)C(=O)NCCC(=O)NCCS
- Dihydroceramide (MNXM738867; seedM:cpd08908), C19H38NO3*, charge 0, SMILES [*]C(=O)N[C@@H](CO)[C@H](O)CCCCCCCCCCCCCCC
- Acyl-CoA (MNXM729261; seedM:cpd11611), C22H31N7O17P3S*, charge -4, SMILES [*]C(=O)SCCNC(=O)CCNC(=O)[C@H](O)C(C)(C)COP(=O)([O-])OP(=O)([O-])OC[C@H]1O[C@@H](N2C=NC3=C(N)N=CN=C32)[C@H](O)[C@@H]1OP(=O)([O-])[O-]
- sphinganine (MNXM733692; chebi:57817), C18H40NO2, charge 1, SMILES CCCCCCCCCCCCCCC[C@@H](O)[C@@H]([NH3+])CO
EC numbers: 2.3.1.24 (sphingosine N-acyltransferase)

The same reaction in each source database:
- ModelSEED rxn07108 (acyl-CoA:sphingosine N-acyltransferase; R06517): Sphinganine + Acyl-CoA = CoA + H+ + Dihydroceramide
